Quinaldate (cpd03766) in ModelSEED biochemistry

formula C10H6NO2, charge -1, mass 172.0; SMILES O=C([O-])c1ccc2ccccc2n1; InChIKey LOAUVZALPPNFOQ-UHFFFAOYSA-M

Synonyms: 2-Quinolinecarboxylate; 2-Quinolinecarboxylic acid; Quinaldic acid; Quinaldinic acid; quinaldate anion; quinaldate(1-); quinoline-2-carboxylate; quinoline-2-carboxylic acid

KEGG C06325; MetaCyc QUINALDATE; ChEBI 19775

Consumed in:
- H2O + Quinaldate + A <=> Kynurenate + AH2 (rxn06457, EC 1.3.99.18)
- H2O + Quinaldate + Acceptor <=> H+ + Kynurenate + Donor-H2 (rxn17234, EC 1.3.99.18)
- H2O + Quinaldate + Sulfur-Acceptors <=> 2 H+ + Kynurenate + Donor-H2 (rxn49086)